Left side:
- preaspterpenacid acid I: CHEBI:191389; formula C25H42O, charge 0; SMILES CC(C)[C@H]1CC[C@]2(C)C[C@@H]3[C@@H](C)CC[C@@]45[C@@H](CC[C@@H]4C)[C@]5(C)[C@@]3(O)C[C@@H]12
- reduced [NADPH--hemoprotein reductase]: GENERIC:11964; reactive part FMNH2 (CHEBI:57618)
- O2 [dioxygen]: CHEBI:15379; formula O2, charge 0; SMILES O=O
Right side:
- preaspterpenacid acid II: CHEBI:191390; formula C25H42O2, charge 0; SMILES CC(C)[C@H]1CC[C@]2(C)C[C@@H]3[C@@H](C)CC[C@@]45[C@@H](CC[C@@H]4C)[C@]5(CO)[C@@]3(O)C[C@@H]12
- oxidized [NADPH--hemoprotein reductase]: GENERIC:11965; reactive part FMN (CHEBI:58210)
- H2O [water]: CHEBI:15377; formula H2O, charge 0; SMILES O
- H(+) [hydron]: CHEBI:15378; formula H, charge 1; SMILES [H+]
Reaction SMILES (left to right): [H][C@@]12CC[C@H](C)[C@@]13CC[C@H](C)[C@@]1([H])C[C@@]4(C)CC[C@H](C(C)C)[C@]4([H])C[C@]1(O)[C@@]23C.CC1=C(C)C=C2C(=C1)NC1=C(NC(=O)NC1=O)N2C[C@H](O)[C@H](O)[C@H](O)COP(=O)([O-])[O-].O=O>>[H][C@@]12CC[C@H](C)[C@@]13CC[C@H](C)[C@@]1([H])C[C@@]4(C)CC[C@H](C(C)C)[C@]4([H])C[C@]1(O)[C@@]23CO.CC1=C(C)C=C2C(=C1)/N=C1/C(=O)[N-]C(=O)N=C1N2C[C@H](O)[C@H](O)[C@H](O)COP(=O)([O-])[O-].[H]O[H].[H+]
Status: approved, chemically balanced.

Enzymes curated in Swiss-Prot (2 proteins, 2 organisms):
- Aspergillus terreus: sttB, Cytochrome P450 monooxygenase sttB (P9WEV3; physiological direction left-to-right; experimental; PMID:34085529)
- Aspergillus terreus (strain NIH 2624 / FGSC A1156): sttB, Cytochrome P450 monooxygenase sttB (Q0CRW7; physiological direction left-to-right; experimental; PMID:34085529)

Literature: PMID:34085529

These participants make up RHEA:71999: preaspterpenacid acid I + reduced [NADPH--hemoprotein reductase] + O2 = preaspterpenacid acid II + oxidized [NADPH--hemoprotein reductase] + H2O + H(+)
